Fatty acid beta-oxidation in Shewanella sp. (strain MR-7)

Class: Lipid metabolism

Member: 3-ketoacyl-CoA thiolase, gene fadA (Shewmr7_0015), UniProt Q0I0T4, EC 2.3.1.16
  an acyl-CoA + acetyl-CoA = a 3-oxoacyl-CoA + CoA [RHEA:21564]
  Location: Cytoplasm
  Function: Catalyzes the final step of fatty acid oxidation in which acetyl-CoA is released and the CoA ester of a fatty acid two carbons shorter is formed.
  Evidence for the pathway: by sequence model
Member: Fatty acid oxidation complex subunit alpha, gene fadB (Shewmr7_0016), UniProt Q0I0T3, EC 4.2.1.17, 5.1.2.3, 5.3.3.8, 1.1.1.35
  a (3S)-3-hydroxyacyl-CoA + NAD(+) = a 3-oxoacyl-CoA + NADH + H(+) [RHEA:22432]
  a (3S)-3-hydroxyacyl-CoA = a (2E)-enoyl-CoA + H2O [RHEA:16105]
  a 4-saturated-(3S)-3-hydroxyacyl-CoA = a (3E)-enoyl-CoA + H2O [RHEA:20724]
  (3S)-3-hydroxybutanoyl-CoA = (3R)-3-hydroxybutanoyl-CoA [RHEA:21760]
  a (3Z)-enoyl-CoA = a 4-saturated (2E)-enoyl-CoA [RHEA:45900]
  a (3E)-enoyl-CoA = a 4-saturated (2E)-enoyl-CoA [RHEA:45228]
  Function: Involved in the aerobic and anaerobic degradation of long-chain fatty acids via beta-oxidation cycle. Catalyzes the formation of 3-oxoacyl-CoA from enoyl-CoA via L-3-hydroxyacyl-CoA. It can also use D-3-hydroxyacyl-CoA and cis-3-enoyl-CoA as substrate.
  Evidence for the pathway: by sequence model
Member: 3-ketoacyl-CoA thiolase, gene fadI (Shewmr7_1472), UniProt Q0HWN4, EC 2.3.1.16
  an acyl-CoA + acetyl-CoA = a 3-oxoacyl-CoA + CoA [RHEA:21564]
  Location: Cytoplasm
  Function: Catalyzes the final step of fatty acid oxidation in which acetyl-CoA is released and the CoA ester of a fatty acid two carbons shorter is formed.
  Evidence for the pathway: by sequence model
Member: Fatty acid oxidation complex subunit alpha, gene fadJ (Shewmr7_1473), UniProt Q0HWN3, EC 4.2.1.17, 5.1.2.3, 1.1.1.35
  a (3S)-3-hydroxyacyl-CoA = a (2E)-enoyl-CoA + H2O [RHEA:16105]
  a 4-saturated-(3S)-3-hydroxyacyl-CoA = a (3E)-enoyl-CoA + H2O [RHEA:20724]
  a (3S)-3-hydroxyacyl-CoA + NAD(+) = a 3-oxoacyl-CoA + NADH + H(+) [RHEA:22432]
  (3S)-3-hydroxybutanoyl-CoA = (3R)-3-hydroxybutanoyl-CoA [RHEA:21760]
  Location: Cytoplasm
  Function: Catalyzes the formation of a hydroxyacyl-CoA by addition of water on enoyl-CoA. Also exhibits 3-hydroxyacyl-CoA epimerase and 3-hydroxyacyl-CoA dehydrogenase activities.
  Evidence for the pathway: by sequence model
